Curated chemical-gene interactions, Comparative Toxicogenomics Database
Organism: Mus musculus

Effects on cell and tissue processes:
- the compound inhibits the reaction [erastin results in increased calcium ion import], in Hippocampus, Cell Line, Intracellular Space (PMID 31299294)
- the compound inhibits the reaction [Glutamic Acid results in increased calcium ion import], in Hippocampus, Cell Line, Intracellular Space (PMID 31299294)
- the compound inhibits the reaction [erastin results in increased cell death], in Hippocampus, Cell Line (PMID 31299294)
- the compound inhibits the reaction [Glutamic Acid results in increased cell death], in Hippocampus, Cell Line (PMID 31299294)
- the compound inhibits the reaction [erastin results in increased reactive oxygen species biosynthetic process], in Hippocampus, Cell Line, Intracellular Space (PMID 31299294)
- the compound inhibits the reaction [Glutamic Acid results in increased reactive oxygen species biosynthetic process], in Hippocampus, Cell Line, Intracellular Space (PMID 31299294)

Compound: kaempferide (MeSH C449720)
